Oxidized flavoprotein (cytochrome P-450) (cpd30225) in ModelSEED biochemistry

Formed in:
- O2 + 2 H+ + Tegafur + Reduced flavoprotein (cytochrome P-450) <=> H2O + 5-FU + Succindialdehyde + Oxidized flavoprotein (cytochrome P-450) (rxn34694)
- O2 + ddca + Reduced flavoprotein (cytochrome P-450) <=> H2O + Oxidized flavoprotein (cytochrome P-450) + omega hydroxy dodecanoate (n-C12:0) (rxn34748)
- O2 + Myristic acid + Reduced flavoprotein (cytochrome P-450) <=> H2O + Oxidized flavoprotein (cytochrome P-450) + omega hydroxy tetradecanoate (n-C14:0) (rxn34749)
- O2 + Palmitate + Reduced flavoprotein (cytochrome P-450) <=> H2O + Oxidized flavoprotein (cytochrome P-450) + omega hydroxy hexadecanoate (n-C16:0) (rxn34750)
- O2 + Reduced flavoprotein (cytochrome P-450) + octadecenoate (18:1(9Z)) <=> H2O + Oxidized flavoprotein (cytochrome P-450) + omega hydroxy octadecenoate (18:1(9Z)) (rxn34751)
- O2 + Reduced flavoprotein (cytochrome P-450) + linoleic acid (all cis C18:2) n-6 <=> H2O + Oxidized flavoprotein (cytochrome P-450) + omega hydroxy linoleate (18:2(9Z,12Z)) (rxn34752)
Consumed in:
- NADPH + Oxidized flavoprotein (cytochrome P-450) <=> NADP + H+ + Reduced flavoprotein (cytochrome P-450) (rxn34693)